Paper: ConTour: Data-Driven Exploration of Multi-Relational Datasets for Drug Discovery. Christian Partl, et al. IEEE Trans Vis Comput Graph. ;20(12):1883-1892. PMC4720990
Automatic matches of the figure's words to Homo sapiens gene names (unchecked): ADCY6, ADCY5, CS, ADCY7, ADCY3, PHEX, GEN1, ADCY8, ADCY9, MAT1A, CACNA1S, CAMK1, ADCY1, ADCY2, CACNA1G, SETD2, ADCY4, ADCY10
